An enzyme

Reaction:
  L-rhamnonate = 2-dehydro-3-deoxy-L-rhamnonate + H2O

Reactions in KEGG:
  L-Rhamnonate <=> 2-Dehydro-3-deoxy-L-rhamnonate + H2O (R03774)

Substrates:
  L-rhamnonate

Products:
  2-dehydro-3-deoxy-L-rhamnonate; H2O

Pathways:
  Fructose and mannose metabolism (map00051)
  Metabolic pathways (map01100)
  Microbial metabolism in diverse environments (map01120)

The enzyme described above: L-rhamnonate dehydratase
EC 4.2.1.90
Class: Lyases > Carbon-oxygen lyases > Hydro-lyases
Systematic name: L-rhamnonate hydro-lyase (2-dehydro-3-deoxy-L-rhamnonate-forming)
Also called: L-rhamnonate hydro-lyase

Orthologs:
  L-rhamnonate dehydratase (LRA3, rhmD, K12661): E. coli rhmD

History:
  EC 4.2.1.90 created 1989

References:
  Rigo LU et al. Oxidative pathway for L-rhamnose degradation in Pallularia pullulans. Can J Microbiol 31:817-822 (1985)
